Pyruvate fermentation to lactate in Streptococcus pyogenes serotype M5 (strain Manfredo)

Class: Fermentation

Sub-pathway: (S)-lactate from pyruvate
Step 1 of 1: L-lactate dehydrogenase, gene ldh (SpyM50917), UniProt A2REG9, EC 1.1.1.27
  (S)-lactate + NAD(+) = pyruvate + NADH + H(+) [RHEA:23444]
  Regulation: Allosterically activated by fructose 1,6-bisphosphate (FBP).
  Location: Cytoplasm
  Function: Catalyzes the conversion of lactate to pyruvate.
  Evidence for the pathway: by sequence model
